Stxbp2 (MGI:MGI:107370)
Organism: Mus musculus
Type: Gene Ontology causal activity model

Annotated activities:
- Stxbp2 acts causally upstream of or within cellular response to type II interferon [direct assay: PMID 19144319]
- Stxbp2 acts causally upstream of or within exocytosis [mutant phenotype: PMID 18505797]
- Stxbp2 has protein binding; input Stx3; occurs in pancreatic acinar cell; occurs in pancreatic acinus; occurs in zymogen granule membrane [physical interaction: PMID 18535671]
- Stxbp2 has protein binding; input Stx2; occurs in pancreatic acinar cell; occurs in pancreatic acinus; occurs in plasma membrane [physical interaction: PMID 18535671]
- Stxbp2 has syntaxin binding [author statement supported by traceable reference: PMID 12297296]
- Stxbp2 has syntaxin-1 binding; input Stx1a [physical interaction: PMID 7890599]
- Stxbp2 has syntaxin-3 binding; input Stx3 [physical interaction: PMID 18505797]
Other statements:
- Stxbp2 (located in apical plasma membrane) [direct assay: PMID 10469351]
- Stxbp2 (located in phagocytic vesicle) [direct assay: PMID 19144319]
- Stxbp2 (located in plasma membrane (part of pancreatic acinar cell; part of pancreatic acinus)) [direct assay: PMID 18535671]
- Stxbp2 (located in zymogen granule membrane (part of pancreatic acinar cell; part of pancreatic acinus)) [direct assay: PMID 18535671]